RHEA:68660: 17beta-estradiol 3-O-(beta-D-glucuronate) 17-sulfate + 3'-phosphoadenylyl sulfate = 17beta-estradiol 3-O-(3-sulfo-beta-D-glucuronate) 17-sulfate + adenosine 3',5'-bisphosphate + H(+)

Left side:
- 17beta-estradiol 3-O-(beta-D-glucuronate) 17-sulfate [17β-estradiol 3-O-(β-D-glucuronide) 17-sulfate (2−)]: CHEBI:178095; formula C24H30O11S, charge -2; SMILES C[C@]12CC[C@@H]3c4ccc(O[C@@H]5O[C@H](C(=O)[O-])[C@@H](O)[C@H](O)[C@H]5O)cc4CC[C@H]3[C@@H]1CC[C@@H]2OS(=O)(=O)[O-]
- 3'-phosphoadenylyl sulfate [3'-phosphonato-5'-adenylyl sulfate(4−)]: CHEBI:58339; formula C10H11N5O13P2S, charge -4; SMILES Nc1ncnc2c1ncn2[C@@H]1O[C@H](COP(=O)([O-])OS(=O)(=O)[O-])[C@@H](OP(=O)([O-])[O-])[C@H]1O
Right side:
- 17beta-estradiol 3-O-(3-sulfo-beta-D-glucuronate) 17-sulfate [17β-estradiol 3-O-(3-sulfo-β-D-glucuronide) 17-sulfate(3−)]: CHEBI:178094; formula C24H29O14S2, charge -3; SMILES C[C@]12CC[C@@H]3c4ccc(O[C@@H]5O[C@H](C(=O)[O-])[C@@H](O)[C@H](OS(=O)(=O)[O-])[C@H]5O)cc4CC[C@H]3[C@@H]1CC[C@@H]2OS(=O)(=O)[O-]
- adenosine 3',5'-bisphosphate [adenosine 3',5'-bismonophosphate(4−)]: CHEBI:58343; formula C10H11N5O10P2, charge -4; SMILES Nc1ncnc2c1ncn2[C@@H]1O[C@H](COP(=O)([O-])[O-])[C@@H](OP(=O)([O-])[O-])[C@H]1O
- H(+) [hydron]: CHEBI:15378; formula H, charge 1; SMILES [H+]
Reaction SMILES (left to right): [H][C@@]12CCC3=C(C=CC(O[C@@H]4O[C@H](C(=O)[O-])[C@@H](O)[C@H](O)[C@H]4O)=C3)[C@@]1([H])CC[C@]1(C)[C@@H](OS(=O)(=O)[O-])CC[C@@]21[H].NC1=NC=NC2=C1N=CN2[C@@H]1O[C@H](COP(=O)([O-])OS(=O)(=O)[O-])[C@@H](OP(=O)([O-])[O-])[C@H]1O>>[H][C@@]12CCC3=C(C=CC(O[C@@H]4O[C@H](C(=O)[O-])[C@@H](O)[C@H](OS(=O)(=O)[O-])[C@H]4O)=C3)[C@@]1([H])CC[C@]1(C)[C@@H](OS(=O)(=O)[O-])CC[C@@]21[H].NC1=NC=NC2=C1N=CN2[C@@H]1O[C@H](COP(=O)([O-])[O-])[C@@H](OP(=O)([O-])[O-])[C@H]1O.[H+]
Status: approved, chemically balanced.

Enzymes curated in Swiss-Prot (4 proteins, 4 organisms):
- Homo sapiens (Human): CHST10, Carbohydrate sulfotransferase 10 (O43529; physiological direction left-to-right; experimental; PMID:23269668)
- Mus musculus (Mouse): Chst10, Carbohydrate sulfotransferase 10 (Q6PGK7; physiological direction left-to-right; by similarity)
- Pongo abelii (Sumatran orangutan) (Pongo pygmaeus abelii): CHST10, Carbohydrate sulfotransferase 10 (Q5RBZ6; physiological direction left-to-right; by similarity)
- Rattus norvegicus (Rat): Chst10, Carbohydrate sulfotransferase 10 (O54702; physiological direction left-to-right; by similarity)

Literature: PMID:23269668
